Regulated entity: Nucleosome_H2A.Z.2 variant
Type: complex
Organism: Homo sapiens
Identifier: SIGNOR-C323
Members: H2BC11, H4C1, H3C1, H2AZ2

Curated causal relations that act on it:
- H2AZ2 (Histone H2A.V) is a component of Nucleosome_H2A.Z.2 variant (complex).
  Evidence (PMID 24311584; in vitro): In the nucleosome, two of each of the histones H2A, H2B, H3 and H4 form the histone octamer and about 145–147 base pairs of DNA are wrapped around it . The histone H2A.Z variant is widely conserved among eukaryotes. Two isoforms, H2A.Z.1 and H2A.Z.2, have been identified in vertebrates and may have distinct functions in cell growth and gene expression. However, no structural differences between H2A.Z.1 and H2A.Z.2 have been reported. In the present study, the crystal structures of nucleosomes containing human H2A.Z.1 and H2A.Z.2 were determined.
- H2BC11 (Histone H2B type 1-J) is a component of Nucleosome_H2A.Z.2 variant (complex).
  Evidence (PMID 24311584; in vitro): In the nucleosome, two of each of the histones H2A, H2B, H3 and H4 form the histone octamer and about 145–147 base pairs of DNA are wrapped around it . The histone H2A.Z variant is widely conserved among eukaryotes. Two isoforms, H2A.Z.1 and H2A.Z.2, have been identified in vertebrates and may have distinct functions in cell growth and gene expression. However, no structural differences between H2A.Z.1 and H2A.Z.2 have been reported. In the present study, the crystal structures of nucleosomes containing human H2A.Z.1 and H2A.Z.2 were determined.
- H3C1 (Histone H3.1) is a component of Nucleosome_H2A.Z.2 variant (complex).
  Evidence (PMID 24311584; in vitro): In the nucleosome, two of each of the histones H2A, H2B, H3 and H4 form the histone octamer and about 145–147 base pairs of DNA are wrapped around it . The histone H2A.Z variant is widely conserved among eukaryotes. Two isoforms, H2A.Z.1 and H2A.Z.2, have been identified in vertebrates and may have distinct functions in cell growth and gene expression. However, no structural differences between H2A.Z.1 and H2A.Z.2 have been reported. In the present study, the crystal structures of nucleosomes containing human H2A.Z.1 and H2A.Z.2 were determined.
- H4C1 (Histone H4) is a component of Nucleosome_H2A.Z.2 variant (complex).
  Evidence (PMID 24311584; in vitro): In the nucleosome, two of each of the histones H2A, H2B, H3 and H4 form the histone octamer and about 145–147 base pairs of DNA are wrapped around it . The histone H2A.Z variant is widely conserved among eukaryotes. Two isoforms, H2A.Z.1 and H2A.Z.2, have been identified in vertebrates and may have distinct functions in cell growth and gene expression. However, no structural differences between H2A.Z.1 and H2A.Z.2 have been reported. In the present study, the crystal structures of nucleosomes containing human H2A.Z.1 and H2A.Z.2 were determined.